# Left-Sided Heart Failure
Organism: Homo sapiens
Source: DisGeNet, disease

Members (98):
- ACACA, ACE, ACLY, ADIPOQ, ADRA2C, ADRB1, ADRB3, AGT, AGTR1, ALB, APCS, APOC1, ATP1A3, ATP2A1, ATP2A2, AVP, AVPR2, CAT, CCN2, CFD, CIDEA, CRP, CS, CSF2, CSF3, CXCL2, CYBB, EDN1, EDNRA, EDNRB, ELOVL6, EPHX2, FASN, FBLN5, GATM, GCG, GDF15, GHRL, GPX4, GRK2, GSK3B, HIF1A, HMOX1, HSPB1, HTR2B, IFNG, IL1B, IL6, INS, ITGB1
- KAT8, MAP2K7, MSTN, NFE2L2, NOS2, NOS3, NOX1, NOX4, NPPA, NPPB, NPR1, NR3C2, NRG1, NRIP1, OLR1, PCK1, PDPK1, PEBP1, PIK3CG, PLAT, POMC, PON1, PPARG, PPARGC1A, PPP1R1A, PRKAR2B, PRL, PTGS1, PTGS2, PTH, RAC1, RBP4, REN, RETN, SERPINE1, SIRT1, SLC9A1, SOD1, SOD2, SOD3, TNF, TNFRSF1A, TNNT2, UCN2, UCP1, VEGFA, VWF, XDH